Relations of Homo sapiens LTC4S in PhosphoSitePlus, through Pathway Commons

LTC4S has its phosphorylation controlled by RPS6KB1 [PMID 27365393].